A compound

Properties
  Formula: C7H14O6
  Exact mass: 194.079
  Mol weight: 194.1825

The compound described above: 6-O-Methyl-myo-inositol
KEGG compound C06353
Also called: 1D-6-O-Methyl-myo-inositol

Cross-references
  PubChem: 8589
  ChEBI: 172909 179104 28762
  NIKKAJI: J656.093H
